MNXR111885: R08334

Reaction: 5-Hydroxyvalproic acid (MNXM6928) = 2-Propylglutaric acid (MNXM9895)
Not balanced or not checked.
Compounds:
- 5-Hydroxyvalproic acid (MNXM6928; chebi:80636), C8H16O3, charge 0, SMILES CCCC(CCCO)C(=O)O
- 2-Propylglutaric acid (MNXM9895; chebi:80644), C8H14O4, charge 0, SMILES CCCC(CCC(=O)O)C(=O)O

The same reaction in each source database:
- KEGG R08334: 5-Hydroxyvalproic acid <=> 2-Propylglutaric acid
- ModelSEED rxn11861 (R08334): 5-OH-VPA = 2-PGA
